EC 4.2.1.53: oleate hydratase (BRENDA)
Reaction: (R)-10-hydroxystearate = oleate + H2O
Class: Lyases > Carbon-oxygen lyases > Hydro-lyases
Synonyms: Hydratase, oleate, oleate hydratase, OA hydratase, OHase, ohyA

Kisic, A.; Miura, Y.; Schroepfer, G.J. Oleate hydratase: Studies of substrate specificity (1971), Lipids, 6, 541-545.
Organisms: Pseudomonas sp.
Natural substrates and products: Oleic acid -> ?
Substrates and products: (R)-10-Hydroxystearate -> Oleate + H2O (10D-hydroxystearic acid); (R)-10-Hydroxystearate -> Oleate + H2O (only D-isomer of 10-hydroxystearate); linoleic acid + H2O -> 10D-hydroxy-DELTA12-cis-octadecenoic acid; Oleic acid -> DELTA10-trans-octadecenoic acid; Palmitoleic acid + H2O -> 10-Hydroxypalmitic acid

Niehaus, W.G.; Kisic, A.; Torkelson, A.; Bednarczyk, D.J.; Schroepfer, G.J. Stereospecific hydratation of the delta9 double bond of oleic acid (1970), J. Biol. Chem., 245, 3790-3797.
Organisms: Pseudomonas sp.
Reaction and mechanism: (R)-10-Hydroxystearate = oleate + H2O (stereochemistry)
Substrates and products: (R)-10-Hydroxystearate <=> Oleate + H2O (10D-hydroxystearic acid; product: DELTA10-trans-octadecenoic acid); Oleic acid -> DELTA10-trans-octadecenoic acid; Palmitoleic acid + H2O -> 10-Hydroxypalmitic acid
pH optimum: 8 (enzyme assay at)
Temperature optimum: 30 °C (enzyme assay at)

Davis, E.N.; Wallen, L.L.; Goodwin, J.C.; Rohwedder, W.K. Microbial hydration of cis-9-alkenoic acids (1969), Lipids, 4, 356-362.
Organisms: Pseudomonas sp.
Protein: unidentified Pseudomonas sp. NRRL-B-2994 and NRRL B-3266, ARS Culture Collection at Northern Laboratory
Substrates and products: Palmitoleic acid + H2O -> 10-Hydroxypalmitic acid

Bevers, L.E.; Pinkse, M.W.; Verhaert, P.D.; Hagen, W.R. Oleate hydratase catalyzes the hydration of a nonactivated carbon-carbon bond (2009), J. Bacteriol., 191, 5010-5012.
Organisms: Elizabethkingia meningoseptica
Protein: ohyA (C7DLJ6) (formerly Pseudomonas sp. strain 3266)
Substrates and products: oleic acid + H2O -> 10-hydroxystearic acid
Metals and ions: calcium has no role in the catalytic mechanism
Activators (+): addition of EDTA or EGTA (both at a 1000fold excess) has no effect on the activity
KM: 0.078 mM for oleic acid (at 22°C, in 20 mM Tris buffer, pH 8, 50 mM NaCl, with mixing speed of 2200 rpm, in the presence of 2.5% isopropyl alcoho); 0.121 mM for oleic acid (at 22°C, in 20 mM Tris buffer, pH 8, 50 mM NaCl, with mixing speed of 1400 rpm); 0.21 mM for oleic acid (at 30°C, in 20 mM Tris buffer, pH 8, 50 mM NaCl, with mixing speed of 1000 rpm); 0.3 mM for oleic acid (at 30°C, in 20 mM Tris buffer, pH 8, 50 mM NaCl, with mixing speed of 1400 rpm); 0.56 mM for oleic acid (at 22°C, in 20 mM Tris buffer, pH 8, 50 mM NaCl, with mixing speed of 2200 rpm)
Specific activity: specific activity of the enzyme does not change significantly in the presence of 2.5% or 5% isopropyl alcohol, but it decreases at isopropyl alcohol concentrations higher than 10%; 0.14 µmol/min/mg (at 30°C, in 20 mM Tris buffer, pH 8, 50 mM NaCl, with mixing speed of 1400 rpm); 0.16 µmol/min/mg (at 22°C, in 20 mM Tris buffer, pH 8, 50 mM NaCl, with mixing speed of 1400 rpm); 0.17 µmol/min/mg (at 30°C, in 20 mM Tris buffer, pH 8, 50 mM NaCl, with mixing speed of 1000 rpm); 0.34 µmol/min/mg (at 22°C, in 20 mM Tris buffer, pH 8, 50 mM NaCl, with mixing speed of 2200 rpm, in the presence of 2.5% isopropyl alcohol); 0.39 µmol/min/mg (at 22°C, in 20 mM Tris buffer, pH 8, 50 mM NaCl, with mixing speed of 2200 rpm)
Expression: up-regulated (expression is strongly upregulated in cells grown in the presence of oleic acid)
Subunits: monomer (1 * 73487, calculated from sequence)
Molecular weight: 70000 Da (gel filtration); 73487 Da (1 * 73487, calculated from sequence)
pH optimum: 6
pH range: 5-7 (pH 5: about 70% of maximal activity, pH 7: about about 75% of maximal activity)
Cloning: into the pBAD/His A vector and expressed in Escherichia coli TOP10 cells
Purification: by three steps of gel filtration. Recombinant oleate hydratase fused to an N-terminal His tag purified onh Ni-resin
Names used: OA hydratase; oleate hydratase

Kim, B.N.; Joo, Y.C.; Kim, Y.S.; Kim, K.R.; Oh, D.K. Production of 10-hydroxystearic acid from oleic acid and olive oil hydrolyzate by an oleate hydratase from Lysinibacillus fusiformis (2012), Appl. Microbiol. Biotechnol., 95, 929-937.
Organisms: Lysinibacillus fusiformis, Lysinibacillus fusiformis KCTC 3454
Natural substrates and products: oleate + H2O -> (R)-10-hydroxystearate (highest activity) [Lysinibacillus fusiformis, Lysinibacillus fusiformis KCTC 3454]
Substrates and products: alpha-linolenate + H2O -> (R)-10-hydroxy-12,15(Z,Z)-octadecadienoate [Lysinibacillus fusiformis, Lysinibacillus fusiformis KCTC 3454]; gamma-linolenate + H2O -> (R)-10-hydroxy-6,12-(Z,Z)-octadecadienoate [Lysinibacillus fusiformis, Lysinibacillus fusiformis KCTC 3454]; linoleate + H2O -> (R)-10-hydroxy-12(Z)-octadecenoate [Lysinibacillus fusiformis, Lysinibacillus fusiformis KCTC 3454]; myristoleate + H2O -> (R)-10-hydroxymyristate [Lysinibacillus fusiformis, Lysinibacillus fusiformis KCTC 3454]; palmitoleate + H2O -> (R)-10-hydroxypalmitate [Lysinibacillus fusiformis]
Activators (+): ethanol (120% activity at 4% (v/v) ethanol) [Lysinibacillus fusiformis]
Inhibitors (-): ethanol (less than 60% residual activity at 6% (v/v) ethanol) [Lysinibacillus fusiformis]
KM: 0.54 mM for oleate (at pH 6.5 and 35°C) [Lysinibacillus fusiformis]; 0.58 mM for linoleate (at pH 6.5 and 35°C) [Lysinibacillus fusiformis]; 0.76 mM for palmitoleate (at pH 6.5 and 35°C) [Lysinibacillus fusiformis]; 0.77 mM for gamma-linolenate (at pH 6.5 and 35°C) [Lysinibacillus fusiformis]
kcat: 1.33 s-1 for linoleate (at pH 6.5 and 35°C) [Lysinibacillus fusiformis]; 2.17 s-1 for gamma-linolenate (at pH 6.5 and 35°C) [Lysinibacillus fusiformis]; 7.17 s-1 for palmitoleate (at pH 6.5 and 35°C) [Lysinibacillus fusiformis]; 14.17 s-1 for oleate (at pH 6.5 and 35°C) [Lysinibacillus fusiformis]
kcat/KM: 2.33 mM-1 s-1 for linoleate (at pH 6.5 and 35°C) [Lysinibacillus fusiformis]; 2.67 mM-1 s-1 for gamma-linolenate (at pH 6.5 and 35°C) [Lysinibacillus fusiformis]; 9.33 mM-1 s-1 for palmitoleate (at pH 6.5 and 35°C) [Lysinibacillus fusiformis]; 26.17 mM-1 s-1 for oleate (at pH 6.5 and 35°C) [Lysinibacillus fusiformis]
Specific activity: 20 µmol/min/mg (with alpha-linolenate as substrate, at pH 6.5 and 35°C) [Lysinibacillus fusiformis]; 30 µmol/min/mg (with myristoleate as substrate, at pH 6.5 and 35°C) [Lysinibacillus fusiformis]; 110 µmol/min/mg (with linoleate as substrate, at pH 6.5 and 35°C) [Lysinibacillus fusiformis]; 160 µmol/min/mg (with gamma-linolenate as substrate, at pH 6.5 and 35°C) [Lysinibacillus fusiformis]; 550 µmol/min/mg (with palmitoleate as substrate, at pH 6.5 and 35°C) [Lysinibacillus fusiformis]; 1580 µmol/min/mg (with oleate as substrate, at pH 6.5 and 35°C) [Lysinibacillus fusiformis]
Subunits: homodimer (2 * 69000, SDS-PAGE) [Lysinibacillus fusiformis]; homodimer (2 * 69200, calculated from amino acid sequence) [Lysinibacillus fusiformis]
Molecular weight: 69000 Da (2 * 69000, SDS-PAGE) [Lysinibacillus fusiformis]; 69200 Da (2 * 69200, calculated from amino acid sequence) [Lysinibacillus fusiformis]; 138000 Da (gel filtration) [Lysinibacillus fusiformis]
pH optimum: 6.5 [Lysinibacillus fusiformis]
pH range: 5.5-7.5 (more than 50% activity between pH 5.5 and 7.5) [Lysinibacillus fusiformis]
Temperature optimum: 35 °C [Lysinibacillus fusiformis]
Temperature range: 20-45 °C (more than 60% activity between 20 and 45°C) [Lysinibacillus fusiformis]
Cloning: expressed in Escherichia coli ER2566 cells [Lysinibacillus fusiformis]
Purification: His-Trap column chromatography [Lysinibacillus fusiformis]

Seo, M.H.; Kim, K.R.; Oh, D.K. Production of a novel compound, 10,12-dihydroxystearic acid from ricinoleic acid by an oleate hydratase from Lysinibacillus fusiformis (2013), Appl. Microbiol. Biotechnol., 97, 8987-8995.
Organisms: Lysinibacillus fusiformis
Natural substrates and products: (R)-10-Hydroxystearate -> Oleate + H2O
Substrates and products: ricinoleic acid -> 10,12-dihydroxystearic acid + H2O (90% conversion)
Inhibitors (-): methanol (45% residual activity at 8% (v/v) methanol)
pH optimum: 6.5
Temperature optimum: 30 °C
Thermal stability: 20-70 °C (after 1 h incubation, the enzyme remains stable between 20 and 40°C (100% activity), at 45°C, 50°C, 55°C, 60°C, and 70°C it shows 80%, 70%, 45%, 20% and 0% residual activity, respectively)
Organic solvents: Methanol (100% activity in the presence of 1-4% (v/v) methanol)
Cloning: expressed in Escherichia coli
Purification: His-Trap column chromatography, and gel filtration
Names used: OA hydratase

Joo, Y.C.; Jeong, K.W.; Yeom, S.J.; Kim, Y.S.; Kim, Y.; Oh, D.K. Biochemical characterization and FAD-binding analysis of oleate hydratase from Macrococcus caseolyticus (2012), Biochimie, 94, 907-915.
Organisms: Macrococcus caseolyticus, Macrococcus caseolyticus JCSC5402
Protein: MCCL_0076 (B9E972) [Macrococcus caseolyticus, Macrococcus caseolyticus JCSC5402]
Natural substrates and products: oleic acid + H2O => 10-hydroxyoctadecanoic acid [Macrococcus caseolyticus, Macrococcus caseolyticus JCSC5402]
Substrates and products: alpha-linolenic acid + H2O -> 10-hydroxy-12(Z),15(Z)-octadecadienoic acid + 10,13-dihydroxy-15(Z)-octadecenoic acid [Macrococcus caseolyticus, Macrococcus caseolyticus JCSC5402]; gamma-linolenic acid -> 10-hydroxy-6(Z),12(Z)-octadecadienoic acid + 10,13-dihydroxy-6(Z)-octadecenoic acid [Macrococcus caseolyticus, Macrococcus caseolyticus JCSC5402]; linoleic acid -> 10-hydroxy-12(Z)-octadecenoic acid + 10,13-dihydroxyoctadecanoic acid [Macrococcus caseolyticus, Macrococcus caseolyticus JCSC5402]; no activity with 10-hydroxyoctadecanoic acid [Macrococcus caseolyticus, Macrococcus caseolyticus JCSC5402]; myristoleic acid -> 10-hydroxytetradecanoic acid + H2O [Macrococcus caseolyticus]; palmitoleic acid -> 10-hydroxyhexadecanoic acid + H2O [Macrococcus caseolyticus]
Cofactors: FAD (required for activity, maximum activity in the presence of 0.2 M FAD) [Macrococcus caseolyticus]; the addition of the cofactor FMN, NAD+, or NADP+ does not affect enzyme activity [Macrococcus caseolyticus]
Activators (+): ethanol (maximum activity in the presence of 2% (v/v) ethanol) [Macrococcus caseolyticus]
Inhibitors (-): Ba2+ [Macrococcus caseolyticus]; Ca2+ [Macrococcus caseolyticus]; Co2+ [Macrococcus caseolyticus]; Cu2+ [Macrococcus caseolyticus]; Fe2+ [Macrococcus caseolyticus]; Mg2+ [Macrococcus caseolyticus]; Mn2+ [Macrococcus caseolyticus]; not inhibited by EDTA [Macrococcus caseolyticus]; Ni2+ [Macrococcus caseolyticus]; Zn2+ [Macrococcus caseolyticus]
KM: 0.058 mM for linoleic acid (at pH 6.5 and 25°C) [Macrococcus caseolyticus]; 0.059 mM for alpha-linolenic acid (at pH 6.5 and 25°C) [Macrococcus caseolyticus]; 0.3 mM for myristoleic acid (at pH 6.5 and 25°C) [Macrococcus caseolyticus]; 0.34 mM for oleic acid (at pH 6.5 and 25°C) [Macrococcus caseolyticus]; 0.57 mM for palmitoleic acid (at pH 6.5 and 25°C) [Macrococcus caseolyticus]; 1.12 mM for gamma-linolenic acid (at pH 6.5 and 25°C) [Macrococcus caseolyticus]
kcat: 0.03 s-1 for myristoleic acid (at pH 6.5 and 25°C) [Macrococcus caseolyticus]; 0.13 s-1 for linoleic acid (at pH 6.5 and 25°C) [Macrococcus caseolyticus]; 0.13 s-1 for alpha-linolenic acid (at pH 6.5 and 25°C) [Macrococcus caseolyticus]; 2.67 s-1 for gamma-linolenic acid (at pH 6.5 and 25°C) [Macrococcus caseolyticus]; 3.83 s-1 for palmitoleic acid (at pH 6.5 and 25°C) [Macrococcus caseolyticus]; 7.83 s-1 for oleic acid (at pH 6.5 and 25°C) [Macrococcus caseolyticus]
kcat/KM: 0.13 mM-1 s-1 for myristoleic acid (at pH 6.5 and 25°C) [Macrococcus caseolyticus]; 0.33 mM-1 s-1 for oleic acid (at pH 6.5 and 25°C) [Macrococcus caseolyticus]; 0.33 mM-1 s-1 for linoleic acid (at pH 6.5 and 25°C) [Macrococcus caseolyticus]; 0.42 mM-1 s-1 for alpha-linolenic acid (at pH 6.5 and 25°C) [Macrococcus caseolyticus]; 4.5 mM-1 s-1 for gamma-linolenic acid (at pH 6.5 and 25°C) [Macrococcus caseolyticus]; 22.67 mM-1 s-1 for palmitoleic acid (at pH 6.5 and 25°C) [Macrococcus caseolyticus]
Specific activity: 3.3 µmol/min/mg (at pH 6.5 and 25°C) [Macrococcus caseolyticus]
Variants: E50A (the mutant shows reduced activity and FAD binding compared to the wild type enzyme) [Macrococcus caseolyticus]; E56A (inactive) [Macrococcus caseolyticus]; G29A (inactive) [Macrococcus caseolyticus]; G31A (inactive) [Macrococcus caseolyticus]; S34A (the mutant shows reduced activity and FAD binding compared to the wild type enzyme) [Macrococcus caseolyticus]
Subunits: homodimer (2 * 68000, SDS-PAGE) [Macrococcus caseolyticus]; homodimer (2 * 68100, calculated from amino acid sequence) [Macrococcus caseolyticus]
Molecular weight: 68000 Da (2 * 68000, SDS-PAGE) [Macrococcus caseolyticus]; 68100 Da (2 * 68100, calculated from amino acid sequence) [Macrococcus caseolyticus]; 136000 Da (gel filtration) [Macrococcus caseolyticus]
pH optimum: 6.5 [Macrococcus caseolyticus]
pH range: 5.5-7.5 (48% activity at pH 5.5, 68% activity at pH 6.0, 100% activity at pH 6.5, 40% activity at pH 7.0, and 20% activity at pH 7.5) [Macrococcus caseolyticus]
Temperature optimum: 25 °C [Macrococcus caseolyticus]
Temperature range: 15-35 °C (40% activity at 15°C, 75% activity at 20°C, 100% activity at 25°C, 78% activity at 30°C, and 65% activity at 35°C) [Macrococcus caseolyticus]
Thermal stability: 25-35 °C (after 120 min, the enzyme activity is nearly unchanges at 25°C, but is reduced to only 25% at 35 °C) [Macrococcus caseolyticus]
Cloning: expressed in Escherichia coli ER2566 cells [Macrococcus caseolyticus]
Purification: His-Trap column chromatography [Macrococcus caseolyticus]

Oh, H.J.; Shin, K.C.; Oh, D.K. Production of 10-hydroxy-12,15(Z,Z)-octadecadienoic acid from alpha-linolenic acid by permeabilized cells of recombinant Escherichia coli expressing the oleate hydratase gene of Stenotrophomonas maltophilia (2013), Biotechnol. Lett., 35, 1487-1493.
Organisms: Stenotrophomonas maltophilia
Substrates and products: alpha-linolenic acid + H2O -> 10-hydroxy-12,15(Z,Z)-octadecadienoic acid (product: 82% yield after 18 h)
Activators (+): EDTA (maximum activity at 2 M); NaCl (maximum activity at 125 mM); Tween 40 (optimum activity with 0.1% (v/v) Tween 40)
pH optimum: 7
Temperature optimum: 35 °C
Cloning: expressed in Escherichia coli ER2566 cells

Joo, Y.C.; Seo, E.S.; Kim, Y.S.; Kim, K.R.; Park, J.B.; Oh, D.K. Production of 10-hydroxystearic acid from oleic acid by whole cells of recombinant Escherichia coli containing oleate hydratase from Stenotrophomonas maltophilia (2012), J. Biotechnol., 158, 17-23.
Organisms: Stenotrophomonas maltophilia, Stenotrophomonas maltophilia KCTC 1773
Natural substrates and products: oleate + H2O -> (R)-10-hydroxystearate (highest specific activity; product: 98% yield after 4 h) [Stenotrophomonas maltophilia, Stenotrophomonas maltophilia KCTC 1773]
Substrates and products: alpha-linolenic acid + H2O -> 10-hydroxy-12,15(Z,Z)-octadecadienoic acid [Stenotrophomonas maltophilia, Stenotrophomonas maltophilia KCTC 1773]; gamma-linolenic acid + H2O -> 10-hydroxy-6,12(Z,Z)-octadecadienoic acid [Stenotrophomonas maltophilia, Stenotrophomonas maltophilia KCTC 1773]; linoleic acid + H2O -> 10-hydroxy-12(Z)-octadecenoic acid [Stenotrophomonas maltophilia]; no hydration activity for myristic acid, palmitic acid, stearic acid, arachidic acid, petroselinic acid, elaidic acid, vaccenic acid, conjugated linoleic acids, arachidonic acid, erucic ac, and nervonic acid [Stenotrophomonas maltophilia, Stenotrophomonas maltophilia KCTC 1773]; myristoleic acid + H2O -> 10-hydroxymyristic acid [Stenotrophomonas maltophilia]; Palmitoleic acid + H2O -> 10-Hydroxypalmitic acid [Stenotrophomonas maltophilia, Stenotrophomonas maltophilia KCTC 1773]
Cofactors: the addition of FAD (0.01-0.2 mM) has no effect on the activity [Stenotrophomonas maltophilia]
Activators (+): Tween 40 (maximum activity at 0.05% (v/v) Tween 40) [Stenotrophomonas maltophilia]
KM: 0.46 mM for oleate (at pH 6.5 and 35°C) [Stenotrophomonas maltophilia]
kcat: 11.83 s-1 for oleate (at pH 6.5 and 35°C) [Stenotrophomonas maltophilia]
kcat/KM: 25.67 mM-1 s-1 for oleate (at pH 6.5 and 35°C) [Stenotrophomonas maltophilia]
Specific activity: 0.014 µmol/min/mg (with myristoleic acid as substrate, at pH 6.5 and 35°C) [Stenotrophomonas maltophilia]; 0.033 µmol/min/mg (with gamma-linolenic acid as substrate, at pH 6.5 and 35°C) [Stenotrophomonas maltophilia]; 0.54 µmol/min/mg (with alpha-linolenic acid as substrate, at pH 6.5 and 35°C) [Stenotrophomonas maltophilia]; 0.91 µmol/min/mg (with linoleic acid as substrate, at pH 6.5 and 35°C) [Stenotrophomonas maltophilia]; 1.95 µmol/min/mg (with palmitoleic acid as substrate, at pH 6.5 and 35°C) [Stenotrophomonas maltophilia]; 3.69 µmol/min/mg (with oleate as substrate, at pH 6.5 and 35°C) [Stenotrophomonas maltophilia]
Subunits: homodimer (2 * 68000, SDS-PAGE) [Stenotrophomonas maltophilia]
Molecular weight: 68000 Da (2 * 68000, SDS-PAGE) [Stenotrophomonas maltophilia]; 136000 Da (gel filtration) [Stenotrophomonas maltophilia]
pH optimum: 6.5 [Stenotrophomonas maltophilia]
Temperature optimum: 35 °C [Stenotrophomonas maltophilia]
Cloning: expressed in Escherichia coli ER2566, BL21(DE3), W3110, and MLK1067 cells [Stenotrophomonas maltophilia]
Purification: His-Trap column chromatography [Stenotrophomonas maltophilia]

Jeon, E.; Lee, J.; Yang, K.; Joo, Y.; Oh, D.; Park, J. Bioprocess engineering to produce 10-hydroxystearic acid from oleic acid by recombinant Escherichia coli expressing the oleate hydratase gene of Stenotrophomonas maltophilia (2012), Process Biochem., 47, 941-947.
Organisms: Stenotrophomonas maltophilia
Natural substrates and products: oleate + H2O -> (R)-10-hydroxystearate
Subunits: homodimer (2 * 68000, SDS-PAGE)
Molecular weight: 68000 Da (2 * 68000, SDS-PAGE)
Cloning: expressed in Escherichia coli BL21(DE3) cells
Names used: ohyA

Lorenzen, J.; Driller, R.; Waldow, A.; Qoura, F.; Loll, B.; Brück, T. Rhodococcus erythropolis oleate hydratase a new member in the oleate hydratase family tree - biochemical and structural studies (2018), ChemCatChem, 10, 407-414 .
Organisms: Rhodococcus erythropolis, Rhodococcus erythropolis DN1
Protein: T5I9M6 [Rhodococcus erythropolis, Rhodococcus erythropolis DN1]
Substrates and products: (6Z,9Z,12Z)-octadec-6,9,12-trienoic acid + H2O -> (6Z,12Z)-10-hydroxyoctadec-6,12-dienoic acid [Rhodococcus erythropolis, Rhodococcus erythropolis DN1]; (9Z,12Z)-octadec-9,12-dienoic acid + H2O -> (12Z)-10-hydroxyoctadec-12-enoic acid [Rhodococcus erythropolis, Rhodococcus erythropolis DN1]; (9Z,12Z,15Z)-octadec-9,12,15-trienoic acid + H2O -> (12Z,15Z)-10-hydroxyoctadec-12,15-dienoic acid [Rhodococcus erythropolis, Rhodococcus erythropolis DN1]; neither detectable activity for any saturated fatty acid tested (C14:0 to C18:0), nor for myristoleic acid, vaccenic acid, eicosatrienoic acid and eicosatetraenoic acid [Rhodococcus erythropolis, Rhodococcus erythropolis DN1]; oleate + H2O -> 10-hydroxystearic acid [Rhodococcus erythropolis]; Palmitoleic acid + H2O -> 10-Hydroxypalmitic acid [Rhodococcus erythropolis, Rhodococcus erythropolis DN1]
Cofactors: FAD (binds FAD) [Rhodococcus erythropolis]
Metals and ions: Mg2+ (crystal structure reveals a coordinated Mg2+ ion close to the putative active site of the enzyme. Experimental data show that the Mg2+ ion has no influence on the hydration activity) [Rhodococcus erythropolis]
KM: 0.49 mM for oleate (pH 7.2, 28°C) [Rhodococcus erythropolis]
kcat: 34 s-1 for oleate (pH 7.2, 28°C) [Rhodococcus erythropolis]
Specific activity: 0.15 µmol/min/mg (alpha-linolenic acid, pH 7.2, 28°C) [Rhodococcus erythropolis]; 0.156 µmol/min/mg (linoleic acid, pH 7.2, 28°C) [Rhodococcus erythropolis]; 0.615 µmol/min/mg (gamma-linolenic acid, pH 7.2, 28°C) [Rhodococcus erythropolis]; 1.205 µmol/min/mg (palmitoleic acid, pH 7.2, 28°C) [Rhodococcus erythropolis]; 1.266 µmol/min/mg (oleate, pH 7.2, 28°C) [Rhodococcus erythropolis]
Variants: M77E (strong decrease (81%) in the conversion efficiency from oleic acid to 10-hydroxystearic acid) [Rhodococcus erythropolis]; V393T (strong decrease (90%) in the conversion efficiency from oleic acid to 10-hydroxystearic acid) [Rhodococcus erythropolis]
Subunits: monomer (1 * 63825, calculated from sequence) [Rhodococcus erythropolis]
pH optimum: 7.2 [Rhodococcus erythropolis]
pH range: 5-8 (more than 85% of maximal activity in the range from pH 5.0 to 8.0) [Rhodococcus erythropolis]
Temperature optimum: 28 °C [Rhodococcus erythropolis]
Temperature range: 20-45 °C (20°C: about 72% of maximal activity, 45°C: about 21% of maximal activity) [Rhodococcus erythropolis]
Crystal structure: sitting-drop vapor-diffusion method [Rhodococcus erythropolis]
Cloning: expression in Escherichia coli [Rhodococcus erythropolis]

Hiseni, A.; Arends, I.; Otten, L. New cofactor-independent hydration biocatalysts Structural, biochemical, and biocatalytic characteristics of carotenoid and oleate hydratases (2015), ChemCatChem, 7, 29-37 .
Organisms: Bifidobacterium animalis subsp. lactis, Bifidobacterium breve, Elizabethkingia meningoseptica, Lacticaseibacillus rhamnosus, Lactiplantibacillus plantarum, Lactobacillus acidophilus, Stenotrophomonas maltophilia, Lysinibacillus fusiformis, Macrococcus caseolyticus, Streptococcus pyogenes
Protein: A0A1C7FUY1 [Bifidobacterium animalis subsp. lactis]; A0A2N6TXX1 [Bifidobacterium breve]; ohyA (C7DLJ6) [Elizabethkingia meningoseptica]; A0A249DBU8 [Lacticaseibacillus rhamnosus]; A0A0G9FDC3 [Lactiplantibacillus plantarum]; A0A1E4R6K3 [Lysinibacillus fusiformis]; MCCL_0076 (B9E972) [Macrococcus caseolyticus]; sph (B5XK69) [Streptococcus pyogenes]
Substrates and products: (6Z,9Z,12Z)-octadec-6,9,12-trienoic acid + H2O -> (6Z,12Z)-10-hydroxyoctadec-6,12-dienoic acid [Stenotrophomonas maltophilia, Macrococcus caseolyticus, Streptococcus pyogenes, Lysinibacillus fusiformis]; (9Z)-hexadec-9-enoic acid + H2O -> 10-hydroxyhexadecanoic acid [Lactobacillus acidophilus, Stenotrophomonas maltophilia, Elizabethkingia meningoseptica, Macrococcus caseolyticus, Streptococcus pyogenes, Lysinibacillus fusiformis, Lacticaseibacillus rhamnosus, Lactiplantibacillus plantarum, Bifidobacterium breve, Bifidobacterium animalis subsp. lactis]; (9Z)-octadec-9-enoic acid + H2O -> (R)-10-hydroxyoctadecanoic acid [Stenotrophomonas maltophilia, Macrococcus caseolyticus, Streptococcus pyogenes, Lysinibacillus fusiformis]; (9Z,12Z)-octadec-9,12-dienoic acid + H2O -> (12Z)-10-hydroxyoctadec-12-enoic acid [Lactobacillus acidophilus, Stenotrophomonas maltophilia, Elizabethkingia meningoseptica, Macrococcus caseolyticus, Streptococcus pyogenes, Lysinibacillus fusiformis, Lacticaseibacillus rhamnosus, Lactiplantibacillus plantarum, Bifidobacterium breve, Bifidobacterium animalis subsp. lactis]; (9Z,12Z,15Z)-octadec-9,12,15-trienoic acid + H2O -> (12Z,15Z)-10-hydroxyoctadec-12,15-dienoic acid [Stenotrophomonas maltophilia, Elizabethkingia meningoseptica, Macrococcus caseolyticus, Streptococcus pyogenes, Lysinibacillus fusiformis]
Cofactors: FAD (with the multiple sequence alignment a motif indicative of FAD binding is identified) [Lactobacillus acidophilus, Stenotrophomonas maltophilia, Elizabethkingia meningoseptica, Macrococcus caseolyticus, Streptococcus pyogenes, Lysinibacillus fusiformis, Lacticaseibacillus rhamnosus, Lactiplantibacillus plantarum, Bifidobacterium breve, Bifidobacterium animalis subsp. lactis]
Subunits: dimer [Stenotrophomonas maltophilia, Macrococcus caseolyticus, Streptococcus pyogenes, Lysinibacillus fusiformis]
Molecular weight: 67000 Da [Lactobacillus acidophilus, Stenotrophomonas maltophilia, Elizabethkingia meningoseptica, Macrococcus caseolyticus, Streptococcus pyogenes, Lysinibacillus fusiformis, Lacticaseibacillus rhamnosus, Lactiplantibacillus plantarum, Bifidobacterium breve]; 82000 Da [Bifidobacterium animalis subsp. lactis]
Cloning: expression in Escherichia coli [Lactobacillus acidophilus, Stenotrophomonas maltophilia, Elizabethkingia meningoseptica, Macrococcus caseolyticus, Streptococcus pyogenes, Lysinibacillus fusiformis, Lacticaseibacillus rhamnosus, Lactiplantibacillus plantarum, Bifidobacterium breve, Bifidobacterium animalis subsp. lactis]
Application: synthesis ((R)-10-hydroxyoctadecanoic acid, produced by the oleate hydratase is a precursor for gamma-dodecalactone which is an important fragrance and flavour compound) [Lactobacillus acidophilus, Stenotrophomonas maltophilia, Elizabethkingia meningoseptica, Macrococcus caseolyticus, Streptococcus pyogenes, Lysinibacillus fusiformis, Lacticaseibacillus rhamnosus, Lactiplantibacillus plantarum, Bifidobacterium breve, Bifidobacterium animalis subsp. lactis]; synthesis (one of the largest bottlenecks in producing lactones is the hydroxylation of the fatty acids. The exploitation of oleate hydratase to hydrate oleic acid, which can easily be turned into gamma-dodecalactone after beta-elimination, is therefore the perfect solution to produce this valuable compound from cheap renewable materials (e.g. vegetable oil). The specificity and enantioselectivity of the enzyme will provide the correct lactone) [Lactobacillus acidophilus, Stenotrophomonas maltophilia, Elizabethkingia meningoseptica, Macrococcus caseolyticus, Streptococcus pyogenes, Lysinibacillus fusiformis, Lacticaseibacillus rhamnosus, Lactiplantibacillus plantarum, Bifidobacterium breve, Bifidobacterium animalis subsp. lactis]
Names used: OHase [Lactobacillus acidophilus, Stenotrophomonas maltophilia, Elizabethkingia meningoseptica, Macrococcus caseolyticus, Streptococcus pyogenes, Lysinibacillus fusiformis, Lacticaseibacillus rhamnosus, Lactiplantibacillus plantarum, Bifidobacterium breve, Bifidobacterium animalis subsp. lactis]

Fibinger, M.; Freiherr von Sass, G.; Herrfurth, C.; Feussner, I.; Bornscheuer, U. A directed mutational approach demonstrates that a putative linoleate isomerase from Lactobacillus acidophilus does not hydrate or isomerize linoleic acid (2016), Eur. J. Lipid Sci. Technol., 118, 841-848 .
Organisms: Lactobacillus acidophilus
Protein: Q307I4 (enzyme shows oleate hydratase activity, reaction of EC 4.2.1.53, but does not display linoleate isomerase activity)
Substrates and products: enzyme shows oleate hydratase activity, reaction of EC 4.2.1.53, but does not display linoleate isomerase activity; products: (not stated)
Crystal structure: molecular modeling of structure
Cloning: Escherichia coli

Todea, A.; Hiseni, A.; Otten, L.; Arends, I.; Peter, F.; Boeriu, C. Increase of stability of oleate hydratase by appropriate immobilization technique and conditions (2015), J. Mol. Catal. B, 119, 40-47 .
Organisms: Elizabethkingia meningoseptica
Protein: ohyA (C7DLJ6)
Substrates and products: oleate + H2O -> (R)-10-hydroxystearate
Temperature optimum: 30 assay at
Stability: immobilization results in a radical improvement of operational stability of the enzyme, as the covalently bound enzyme preserves 75% of the initial activity after five reuses
Storage: 4°C, 7 days, the native enzyme loses 60% of its activity
Cloning: expression in Escherichia coli
Temperature Stability [°C]: 50 the immobilized enzyme (covalent immobilization of the enzyme using glutaraldehyde as cross-linking agent with chitosan-magnetic composite as carrier) preserves 40% of the initial activity, while the native enzyme is completely inactivated
pH Optimum: 8 assay at

Schmid, J.; Steiner, L.; Fademrecht, S.; Pleiss, J.; Otte, K.; Hauer, B. Biocatalytic study of novel oleate hydratases (2016), J. Mol. Catal. B, 133, S243-S249 .
Organisms: Chryseobacterium gleum, Chryseobacterium gleum ATCC 35910, Desulfomicrobium baculatum, Desulfomicrobium baculatum DSM 4028, Elizabethkingia meningoseptica, Gemella morbillorum, Gemella morbillorum M424, Lactobacillus acidophilus, Lactobacillus acidophilus ATCC 700396, Lactobacillus johnsonii, Mucilaginibacter paludis, Mucilaginibacter paludis DSM 18603, Natrinema thermotolerans, Natrinema thermotolerans DSM 11522, Thermoanaerobacterium thermosaccharolyticum, Thermoanaerobacterium thermosaccharolyticum DSM 571
Protein: A0A448B1L4 [Chryseobacterium gleum, Chryseobacterium gleum ATCC 35910]; Dbac_1172 (C7LRD0) [Desulfomicrobium baculatum, Desulfomicrobium baculatum DSM 4028]; ohyA (C7DLJ6) [Elizabethkingia meningoseptica]; A0A6I6BKS9 [Gemella morbillorum, Gemella morbillorum M424]; LBA0649 (Q5FL96) [Lactobacillus acidophilus, Lactobacillus acidophilus ATCC 700396]; SKI (P12755) [Lactobacillus johnsonii]; Mucpa_6968 (H1Y656) [Mucilaginibacter paludis, Mucilaginibacter paludis DSM 18603]; M0BFX8 [Natrinema thermotolerans, Natrinema thermotolerans DSM 11522]; Tthe_2430 (D9TSN7) [Thermoanaerobacterium thermosaccharolyticum, Thermoanaerobacterium thermosaccharolyticum DSM 571]
Substrates and products: linoleic acid + H2O -> 10-hydroxy-12(Z)-octadecenoic acid [Natrinema thermotolerans, Natrinema thermotolerans DSM 11522]; linoleic acid + H2O -> 10-hydroxy-12(Z)-octadecenoic acid (18% product formation) [Gemella morbillorum, Gemella morbillorum M424]; linoleic acid + H2O -> 10-hydroxy-12(Z)-octadecenoic acid (38% product formation) [Lactobacillus acidophilus, Lactobacillus acidophilus ATCC 700396]; linoleic acid + H2O -> 10-hydroxy-12(Z)-octadecenoic acid (49% product formation) [Desulfomicrobium baculatum, Desulfomicrobium baculatum DSM 4028]; linoleic acid + H2O -> 10-hydroxy-12(Z)-octadecenoic acid (85% product formation) [Elizabethkingia meningoseptica]; linoleic acid + H2O -> 10-hydroxy-12(Z)-octadecenoic acid (87% product formation) [Chryseobacterium gleum, Chryseobacterium gleum ATCC 35910]; myristoleic acid + H2O -> 10-hydroxytetradecanoic acid [Natrinema thermotolerans, Natrinema thermotolerans DSM 11522]; myristoleic acid + H2O -> 10-hydroxytetradecanoic acid (77% product formation) [Desulfomicrobium baculatum, Desulfomicrobium baculatum DSM 4028]; myristoleic acid + H2O -> 10-hydroxytetradecanoic acid (80% product formation) [Gemella morbillorum, Gemella morbillorum M424]; myristoleic acid + H2O -> 10-hydroxytetradecanoic acid (90% product formation) [Lactobacillus acidophilus, Lactobacillus acidophilus ATCC 700396]; myristoleic acid + H2O -> ? (93% product formation) [Elizabethkingia meningoseptica]; myristoleic acid + H2O -> ? (95% product formation) [Chryseobacterium gleum, Chryseobacterium gleum ATCC 35910]; oleate + H2O -> 10-hydroxystearic acid [Natrinema thermotolerans, Natrinema thermotolerans DSM 11522]; oleate + H2O -> 10-hydroxystearic acid (2% product formation) [Gemella morbillorum, Gemella morbillorum M424]; oleate + H2O -> 10-hydroxystearic acid (26% product formation) [Desulfomicrobium baculatum, Desulfomicrobium baculatum DSM 4028]; oleate + H2O -> 10-hydroxystearic acid (33% product formation) [Lactobacillus acidophilus, Lactobacillus acidophilus ATCC 700396]; oleate + H2O -> 10-hydroxystearic acid (87% product formation) [Chryseobacterium gleum, Chryseobacterium gleum ATCC 35910]; oleate + H2O -> 10-hydroxystearic acid (89% product formation) [Elizabethkingia meningoseptica]; Palmitoleic acid + H2O -> 10-Hydroxypalmitic acid [Natrinema thermotolerans, Natrinema thermotolerans DSM 11522]; Palmitoleic acid + H2O -> 10-Hydroxypalmitic acid (37% product formation) [Gemella morbillorum, Gemella morbillorum M424]; Palmitoleic acid + H2O -> 10-Hydroxypalmitic acid (91% product formation) [Lactobacillus acidophilus, Lactobacillus acidophilus ATCC 700396]; Palmitoleic acid + H2O -> 10-Hydroxypalmitic acid (93% product formation) [Chryseobacterium gleum, Chryseobacterium gleum ATCC 35910]; Palmitoleic acid + H2O -> 10-Hydroxypalmitic acid (95% product formation) [Elizabethkingia meningoseptica, Desulfomicrobium baculatum, Desulfomicrobium baculatum DSM 4028]
Cloning: expression in Escherichia coli [Elizabethkingia meningoseptica, Natrinema thermotolerans, Mucilaginibacter paludis, Thermoanaerobacterium thermosaccharolyticum, Desulfomicrobium baculatum, Gemella morbillorum, Lactobacillus acidophilus, Lactobacillus johnsonii, Chryseobacterium gleum]